gap junction signaling enabled by gja1b (D.rerio)
Organism: Danio rerio
Type: Gene Ontology causal activity model

Activities:
1. activity of gja1b [mutant phenotype: PMID 34379446]
   is causally upstream of or within cell-cell signaling [mutant phenotype: PMID 34379446]

Gene products: gja1b